Organism: Alkaliphilus metalliredigens (strain QYMF)

Sub-pathway: AMP from adenine
Step 1 of 1: Adenine phosphoribosyltransferase, gene apt (Amet_2352), UniProt A6TQN8, EC 2.4.2.7
  AMP + diphosphate = 5-phospho-alpha-D-ribose 1-diphosphate + adenine [RHEA:16609]
  Location: Cytoplasm
  Evidence for the pathway: by sequence model

Pathway: AMP biosynthesis via salvage pathway (purine metabolism) in Alkaliphilus metalliredigens (strain QYMF).
